Regulog: SO1578 - Shewanellaceae
Species: Shewanellaceae
Database: RegPrecise 3
Biological process: Glutathione metabolism
Regulator family: TetR
Regulator type: Transcription factor
Regulation mode: repressor
Genomes: Shewanella sp MR-4 (3 genes); Shewanella sp MR-7 (3 genes); Shewanella sp ANA-3 (3 genes); Shewanella oneidensis MR-1 (3 genes); Shewanella loihica PV-4 (2 genes); Shewanella baltica OS155 (3 genes); Shewanella amazonensis SB2B (3 genes); Shewanella woodyi ATCC 51908 (3 genes)
Most common sites: CTAACCGATCGTTCCGTTAA, TTAACGGAACGATCGGTTAG, CTAACCGAACGTTCCGTTAA, TTAACGGAACGTTCGGTTAG, TTAACTGAACGCTCGTTTAG, ATAACTGAACGTTCGGTCAA

Regulated gene orthologs, most conserved first:
- SO1577 (Glutathione S-transferase (EC 2.5.1.18)): 8 of 8 genomes (Shewmr4_2695, Shewmr7_2763, Shewana3_2865, SO_1577, Shew_2730, Sbal_1394, Sama_1088, Swoo_3434)
- SO1578 (Transcriptional regulator, TetR family): 8 of 8 genomes (Shewmr4_2694, Shewmr7_2762, Shewana3_2864, SO_1578, Shew_2729, Sbal_1395, Sama_1089, Swoo_3433)
- SO1576 (Glutathione S-transferase (EC 2.5.1.18)): 7 of 8 genomes (Shewmr4_2696, Shewmr7_2764, Shewana3_2866, SO_1576, Sbal_1393, Sama_1087, Swoo_3435)
